A compound

[Properties]
- Formula: C14H10O5
- Exact mass: 258.0528
- Mol weight: 258.23

[Classification]
- Lipids > PK  Polyketides > PK13 Aromatic polyketides > PK1306 Dibenzofurans, griseofulvins, dibenzopyrans and xanthones
- Phytochemical compounds > Polyketides > Pyrones > Xanthenes

Name of this compound: Isogentisin
KEGG compound C10070
Also called: 1,3-Dihydroxy-7-methoxyxanthone

[Cross-references]
- CAS: 491-64-5
- PubChem: 12256
- ChEBI: 6017
- KNApSAcK: C00002957
- NIKKAJI: J11.768D
